Curated chemical-gene interactions, Comparative Toxicogenomics Database
Organism: Homo sapiens

The compound results in decreased activity of protein:
- KCNH2 (PMID 28551711)

Compound: Pizotyline (MeSH D010918)
